Ikzf3 (MGI:MGI:1342542)
GO-CAM causal activity model. Organism: Mus musculus.

Annotated activities:
- Ikzf3 acts causally upstream of or within response to bacterium [expression pattern: PMID 23012479]
- Ikzf3 has protein binding; input Sumo1 [physical interaction: PMID 15767674]
- Ikzf3 has protein binding; input Ikzf2 [physical interaction: PMID 9560339]
- Ikzf3 has protein binding; input Uba2 [physical interaction: PMID 15767674]
- Ikzf3 has protein binding [physical interaction: PMID 10204490]
- Ikzf3 has protein binding; input Ube2i [physical interaction: PMID 15767674]
Other statements:
- Ikzf3 (located in nucleus) [direct assay: PMID 9560339]